TRIM35 (Homo sapiens): relations recorded in Comparative Toxicogenomics Database
Pathway Commons computed the links between genes from records about chemicals. Many just mean that two genes share a chemical or a treatment in the cited papers.

TRIM35 has its expression controlled by INS [PMID 28628672].
TRIM35 is affected by (+)-catechin [PMID 24763279]; 17beta-estradiol [PMID 31614463]; 3-isobutyl-1-methyl-7H-xanthine [PMID 28628672]; aflatoxin B1 [PMID 30157460]; benzo[a]pyrene [PMID 20106945, 21632981, 26238291, 34015484]; bisphenol A [PMID 28628672]; cisplatin [PMID 27392435, 27594783]; cyclosporin A [PMID 20106945, 25562108]; dexamethasone [PMID 28628672]; disodium selenite [PMID 18175754]; ethyl methanesulfonate [PMID 23649840]; formaldehyde [PMID 23649840]; indometacin [PMID 28628672]; malathion [PMID 32069766]; methyl methanesulfonate [PMID 23649840]; paracetamol [PMID 21420995, 26690555]; sunitinib [PMID 31533062]; urethane [PMID 28818685]; valproic acid [PMID 23179753, 29154799].